MNXR149887: flavanone,2-oxoglutarate:oxygen oxidoreductase (dehydrating)

Reaction: 2-oxoglutarate (MNXM1368744) + (2S)-flavanone (MNXM730001) + O2 (MNXM735438) = CO2 (MNXM13) + succinate (MNXM25) + flavone (MNXM727067) + H2O (WATER)
Mass and charge balanced.
Compounds:
- 2-oxoglutarate (MNXM1368744; chebi:16810), C5H4O5, charge -2, SMILES O=C([O-])CCC(=O)C(=O)[O-]
- (2S)-flavanone (MNXM730001; chebi:15606), C15H12O2, charge 0, SMILES O=C1C[C@@H](C2=CC=CC=C2)OC2=C1C=CC=C2
- O2 (MNXM735438; chebi:15379), O2, charge 0, SMILES O=O
- CO2 (MNXM13; chebi:16526), CO2, charge 0, SMILES O=C=O
- succinate (MNXM25; chebi:30031), C4H4O4, charge -2, SMILES O=C([O-])CCC(=O)[O-]
- flavone (MNXM727067; chebi:42491), C15H10O2, charge 0, SMILES O=C1C=C(C2=CC=CC=C2)OC2=C1C=CC=C2
- H2O (WATER; mnx:WATER), H2O, charge 0, SMILES [H]O[H]
EC numbers: 1.14.11.22 (Transferred entry: 1.14.20.5); 1.14.20.5 (flavone synthase I)

The same reaction in each source database:
- KEGG R07367 (flavanone,2-oxoglutarate:oxygen oxidoreductase (dehydrating)): Flavanone + 2-Oxoglutarate + Oxygen <=> Flavone + Succinate + CO2 + H2O
- ModelSEED rxn05095 (flavanone,2-oxoglutarate:oxygen oxidoreductase (dehydrating); R07367): O2 + 2-Oxoglutarate + Flavanone = H2O + CO2 + Succinate + Flavone
- ModelSEED rxn15675 (flavanone,2-oxoglutarate:oxygen oxidoreductase (dehydrating); R07367): O2 + 2-Oxoglutarate + (2S)-Flavanone = H2O + CO2 + Succinate + Flavone
